Organism: Homo sapiens
Source: miRTarBase
Content: experimentally tested microRNA to target interactions; genes are those of the organism named

Weak evidence from HITS-CLIP, PMID 19536157 (54):
ZBTB39 CGN GJB1 KCNC3 SNRK NLN RPL34 VMP1 SMIM14 LDLRAD4 TMEM196 SNX20 OSTM1 ZNF292 ACADL PPP6R1 ZFP30 MPPE1 RNF8 JADE3 DPYSL5 B4GALNT3 CBLB CDC42EP4 PALM
PKDREJ SACK1F LHX5 BKGD EXO5 ANKRD18A TTLL11 TRIM66 CMC4 PKHD1 GYS1 TMPRSS5 SLC35F2 GPT2 ACVRL1 CMKLR1 NPVF CDH8 PPP1R3E RHOA AP5M1 RHOH GALR1 GALNT10 ARL6IP4
KHSRP CCBE1 DIP2A ATP2B1

Weak evidence from HITS-CLIP, PMID 21572407 (1):
- VCAM1 (vascular cell adhesion molecule 1)

Weak evidence from HITS-CLIP, PMID 23313552 (3):
RPP25, TBL1XR1, REL

Weak evidence from HITS-CLIP, PMID 23824327 (241):
CFHR5, SPATS2, ATP6AP1L, VAPA, ZYG11B, HSPA6, PGM2L1, PLCL1, IQCE, CALHM5, SETBP1, WDR70, LSAMP, DENND5B, NHERF2, WNT4, DIAPH1, NRN1, AGTRAP, GJD2, HIBADH, COG6, SIX4, STAT5A, CST3,
ZNF557, GAPVD1, PTGDR2, ADPRH, RANGAP1, TSKU, ABCF3, MX2, EGFLAM, SEPTIN3, ACTN2, POU3F1, SERTAD4, CYLD, MAGEB4, PRCP, LZTR1, SMUG1, ONECUT3, ZNF431, EMP2, ANKRD28, VPS18, NLGN4X, SLC41A2,
UBE2H, PDE3A, EPHX2, KLHL12, CALCOCO2, EVC2, SEMA3E, TTF2, TBXA2R, PLPP3, IFT38, ZDHHC22, CADM2, ATP1A3, SPOP, EXOC7, RIMS4, SHOX, CCL16, STAT3, DCAF12, ATG10, C1orf115, SORD, GIN1,
SCN2B, CD200, PLEKHA6, LRRTM2, GABRA1, PITPNM3, SLC5A12, STRN, QPRT, LHX9, CPXM2, OR6A2, DENR, TSC1, PCDH17, LTF, SLC43A2, LPP, GRID1, KANSL1, OPRM1, TGFBR3, DDX53, SPRY3, MEI1,
NAV2, ENTPD5, GOSR2, ZNF286A, DPF3, WSCD2, NDUFB5, EMX2, SERPINC1, ZDHHC9, ID4, TAB1, AIFM2, FAM20B, CABP4, DUSP10, ZNF516, FBXL20, FBXO2, IGSF9B, CELSR3, RDX, BAZ2A, CCR5, DEPP1,
CMBL, NFAM1, CACNG8, PRDM10, LEAP2, CTU1, CATSPER4, GABRG2, PAGR1, CSNK2A1, TDRD6, HIP1, GK5, QRSL1, KLF2, SMARCE1, CEP104, SMG7, RCAN1, ZNF280B, CABP7, USP32, PROM1, KCNJ6, MYO1F,
HOXB5, SAMHD1, TXLNB, HRK, MICA, PLXNA4, PARD3B, FGF9, SH3TC2, ZBTB12, ASAH2B, ELAVL3, GPX8, HIVEP3, NFKBID, FBXL16, RWDD1, AICDA, LIMCH1, SS18, AGPAT1, PLSCR1, PRLR, SHISA6, NPAP1,
SLCO5A1, MMAB, ASCL1, MTFR1L, TIMM8A, FREM2, ATP9A, COL4A4, DNAH10OS, RAB8A, WDR59, ABCC12, FAM110A, GPR37L1, LZIC, RBM20, PDGFA, INMT, PLA2G7, SCO1, PALM2AKAP2, ZFP1, OLIG3, TMEM239, DHRS3,
TADA2A, PIP4P2, STK17A, ZNF551, KCNK6, QNG1, TGFA, C8orf33, FOXL1, RFT1, TMEM151B, ANTXR2, QSOX2, PLXNA3, RALY, TBL2, VAMP8, ALDOA, FOXE1, WDR77, PSMB5, BSND, GPRASP3, SORCS2, ARNT,
CD86, GDAP1L1, NFE2L1, HHIP, ZCCHC2, SLC35B3, MYORG, BICC1, LONRF1, TMCC2, IFI44L, DHTKD1, NEURL1B, STARD7, SIGLEC15, HHAT

Weak evidence from HITS-CLIP, PMID 24906430 (10):
- ACSM2A (acyl-CoA synthetase medium chain family member 2A)
- ASAH2 (N-acylsphingosine amidohydrolase 2)
- CD300E (CD300e molecule)
- CPEB3 (cytoplasmic polyadenylation element binding protein 3)
- GRAMD1B (GRAM domain containing 1B)
- LINS1 (lines homolog 1)
- RNF152 (ring finger protein 152)
- RREB1 (ras responsive element binding protein 1)
- TNS1 (tensin 1)
- YAE1 (YAE1 maturation factor of ABCE1)

Weak evidence from HITS-CLIP, PMID 27418678 (5):
- ANKS4B (ankyrin repeat and sterile alpha motif domain containing 4B)
- ARHGEF9 (Cdc42 guanine nucleotide exchange factor 9)
- METAP1 (methionyl aminopeptidase 1)
- MRPS23 (mitochondrial ribosomal protein S23)
- ZBTB20 (zinc finger and BTB domain containing 20)

Weak evidence from PAR-CLIP, PMID 20371350 (2):
- EFHC1 (EF-hand domain containing 1)
- LARP1 (La ribonucleoprotein 1, translational regulator)

Weak evidence from PAR-CLIP, PMID 21572407 (9):
- AKT1 (AKT serine/threonine kinase 1)
- EHD3 (EH domain containing 3)
- ERCC1 (ERCC excision repair 1, endonuclease non-catalytic subunit)
- FRMD3 (FERM domain containing 3)
- MC2R (melanocortin 2 receptor)
- MTA3 (metastasis associated 1 family member 3)
- RPS15A (ribosomal protein S15a)
- SH3PXD2A (SH3 and PX domains 2A)
- ZNF662 (zinc finger protein 662)

Weak evidence from PAR-CLIP, PMID 22012620 (5):
IL5RA, IGF1R, CFAP97D1, MDM2, GRIN2B

Weak evidence from PAR-CLIP, PMID 22100165 (3):
ARL15, PTPRN2, SIX1

Weak evidence from PAR-CLIP, PMID 23446348 (4):
- ARHGDIA (Rho GDP dissociation inhibitor alpha)
- GPATCH11 (G-patch domain containing 11)
- MAPK1 (mitogen-activated protein kinase 1)
- TMCO1 (transmembrane and coiled-coil domains 1)

Weak evidence from PAR-CLIP, PMID 23592263 (1):
PANK1

Weak evidence from PAR-CLIP, PMID 24398324 (1):
- VAV3 (vav guanine nucleotide exchange factor 3)

Weak evidence from PAR-CLIP, PMID 26701625 (9):
DDR2, MEPCE, NPLOC4, HDGF, SYNJ2BP, SEMA6B, PEAK1, CLU, SGTA

microRNA: hsa-miR-7110-3p
